DCAF12: innate immunity interactions
Curated in InnateDB. Organism: Homo sapiens.

- DCAF12 interacts with CUL4A (physical association). affinity chromatography technology, PMID 16964240; affinity chromatography technology, PMID 21145461; anti tag coimmunoprecipitation, epithelial cell, embryonic kidney cell line, PMID 21145461